Olfr1151 (MGI:MGI:3030985)
Organism: Mus musculus
Type: Gene Ontology causal activity model

Annotated activities:
- Or5w8 acts causally upstream of or within sensory perception of smell [sequence alignment: PMID 14611657]
- Or5w8 acts causally upstream of or within G protein-coupled receptor signaling pathway [sequence alignment: PMID 14611657]
- Or5w8 has olfactory receptor activity [sequence alignment: PMID 14611657]
Other statements:
- Or5w8 (located in membrane) [sequence alignment: PMID 14611657]